MNXR201765: reaction in the MetaNetX namespace

Reaction: PMF [side 1] + L-alanyl-L-lysine [side 1] = PMF [side 2] + L-alanyl-L-lysine [side 2]
Mass and charge balanced. Transport between compartments.
Compounds:
- PMF (MNXM01; mnx:PMF), H, charge 1, SMILES [H+]
- L-alanyl-L-lysine (MNXM1371031; chebi:192470), C9H20N3O3, charge 1, SMILES C[C@H]([NH3+])C(=O)N[C@@H](CCCC[NH3+])C(=O)[O-]

The same reaction in each source database:
- Rhea 72611: L-alanyl-L-lysine(out) + H(+)(out) = L-alanyl-L-lysine(in) + H(+)(in)
